ATP1B1 (ATPase, Na+/K+ transporting, beta 1 polypeptide)
Signalling relations curated in SPIKE. Organism: Homo sapiens.

- Interacts with: FXYD1 (IP) [PMID 16189514]; RIF1 (Y2H) [PMID 17145710]; FXYD7 (IP) [PMID 16189514]; EGFR (Y2H) [PMID 17145710]; LRIF1 (Y2H) [PMID 16169070]